Regulator: TRIM39
Type: protein
Organism: Homo sapiens
Identifier: Q9HCM9
Protein name: E3 ubiquitin-protein ligase TRIM39

Targets:
TRIM39 stabilizes MOAP1 by binding. PMID 19100260
TRIM39 destabilizes TP53 by ubiquitination. PMID 23213260